A KEGG ortholog group

## Functional classification
KEGG Orthology (KO) > Not Included in Pathway or Brite > Unclassified: metabolism > Enzymes with EC numbers

The ortholog described above: gamma-carbonic anhydrase
KEGG ortholog K01726
Symbol: GAMMACA
EC: 4.2.1.-

## Genes in model organisms
Arabidopsis thaliana (thale cress): GAMMA_CA1, GAMMA_CA2, GAMMA_CAL2, GAMMA_CAL1, GAMMA_CA3
Oryza sativa japonica (Japanese rice): 4327904, 4329443, 4344079, 4351619

## References
Villarreal F et al. Ectopic expression of mitochondrial gamma carbonic anhydrase 2 causes male sterility by anther indehiscence. Plant Mol Biol 70:471-85 (2009) doi:10.1007/s11103-009-9484-z
